CSE1L (CSE1 chromosome segregation 1-like (yeast))
Signalling relations curated in SPIKE. Organism: Homo sapiens.

Upstream: MYC activates (+) CSE1L by transcription regulation. MYC putative target genes [Zeller 2006, PMID 17093053]
Interacts with: EIF4ENIF1 (Y2H) [PMID 17145710]; KPNA5 (IP) [PMID 16713569]; EGFR (Y2H) [PMID 17145710]; CFTR (Y2H) [PMID 17145710]; TNFRSF1B (Y2H) [PMID 14743216, 17145710]; KPNA6 (IP) [PMID 16713569]; MAPK6 (Y2H) [PMID 20936779]; RAN (Y2H) [PMID 17145710]; RPL22 (IP) [PMID 16169070]; NRIP1 (IP) [PMID 17053781]; IKBKG (Y2H) [PMID 14743216, 17145710]; YWHAZ [PMID 15161933]; YWHAG [PMID 15324660]; PPP5C (IP) [PMID 16169070]; HNRNPL (IP) [PMID 16169070]